Lythramine
KEGG compound C10604

Properties
- Formula: C29H37NO5
- Exact mass: 479.2672
- Mol weight: 479.61

Cross-references
- CAS: 32420-56-7
- PubChem: 12787
- KNApSAcK: C00002349
- NIKKAJI: J2.770.876E
